Ortholog: O-phosphoseryl-tRNA synthetase
KEGG ortholog K07587
Symbol: sepRS
EC: 6.1.1.27

[Reactions catalysed]
  O-Phospho-L-serine + tRNA(Cys) + ATP <=> O-Phosphoseryl-tRNA(Cys) + Diphosphate + AMP (R08576)

[Pathways]
  Aminoacyl-tRNA biosynthesis (map00970)

[Functional classification]
  KEGG Orthology (KO) > Brite Hierarchies > Protein families: metabolism > Amino acid related enzymes
  KEGG Orthology (KO) > Brite Hierarchies > Protein families: genetic information processing > Transfer RNA biogenesis
  Enzymes > 6. Ligases > 6.1  Forming carbon-oxygen bonds > 6.1.1  Ligases forming aminoacyl-tRNA and related compounds > 6.1.1.27  O-phospho-L-serine---tRNA ligase
  Amino acid related enzymes > Aminoacyl-tRNA synthetase > Class II (C/G)
  Transfer RNA biogenesis > Prokaryotic type > Aminoacyl-tRNA synthetases (AARSs) > Other AARSs
  Aminoacyl-tRNA synthetases [br01613.html] > Aminoacyl-tRNA synthetases in prokaryotes and eukaryotes

[Cross-references]
  COG: COG2024
  GO: 0043816

[References]
  Sheppard K et al. From one amino acid to another: tRNA-dependent amino acid biosynthesis. Nucleic Acids Res 36:1813-25 (2008) doi:10.1093/nar/gkn015
  Fukunaga R and Yokoyama S. Structural insights into the first step of RNA-dependent cysteine biosynthesis in archaea. Nat Struct Mol Biol 14:272-9 (2007) doi:10.1038/nsmb1219
